# Orn/Lys/Arg decarboxylase class-II
Organism: Homo sapiens
Source: UniProt family, family

Members (3):
1. AZIN1, AZIN2, ODC1